Caption: (A) Binding of PD-L1+ cells to PD-1+ activated T cells can result in T cell dysfunction by causing T cell anergy, T cell exhaustion, T cell apoptosis, and by inducing the differentiation of T regulatory cells. PD-1 is also expressed by activated B cells, monocytes, NKT cells, macrophages, and dendritic cells and suppresses these cells. (B) PD-L1 also impairs anti-tumor immunity by protecting PD-L1+ tumor cells from CTL, presumably by inhibiting Fas or granzyme B-mediated cytolysis.
Paper: The Programmed Death-1 Immune Suppressive Pathway: Barrier to Anti-Tumor Immunity. Suzanne Ostrand-Rosenberg, et al. J Immunol. ;193(8):3835-3841. PMC4185425, F2
Pathway figure: The Programmed Death-1 Immune Suppressive Pathway: Barrier to Anti-Tumor Immunity
